A KEGG ortholog group

Reactions catalysed:
- L-Lysine + 2-Oxoglutarate <=> L-2-Aminoadipate 6-semialdehyde + L-Glutamate (R00457)

Functional classification:
- KEGG Orthology (KO) > Brite Hierarchies > Protein families: metabolism > Amino acid related enzymes
- Enzymes > 2. Transferases > 2.6  Transferring nitrogenous groups > 2.6.1  Transaminases > 2.6.1.36  this ortholog
- Amino acid related enzymes > Aminotransferase (transaminase) > Class III

The ortholog described above: L-lysine 6-transaminase
KEGG ortholog K03918
Symbol: lat
EC: 2.6.1.36

Genes in model organisms:
- Mycobacterium tuberculosis H37Rv: lat

Cross-references:
- COG: COG0160 COG4992
- GO: 0045484
